MNXR197791: xylose isomerase

Reaction: keto-D-fructose = D-glucose
Mass and charge balanced.
EC numbers: 5.3.1.5 (xylose isomerase); 5.3.1.9 (glucose-6-phosphate isomerase)

The same reaction in each source database:
- SABIO-RK 800: D-Glucose = D-Fructose
